mRNA in vitro transcription and innate immunity activation
mRNA Vaccine Era—Mechanisms, Drug Platform and Clinical Prospection. Shuqin Xu, et al. Int J Mol Sci. 2020 Sep;21(18):6582. PMC7554980, F2

mRNA in vitro transcription and innate immunity activation. (A) mRNA in vitro transcription. Using DNA with the antigen-encoding sequence as template, mRNA in vitro transcription products contain single-stranded RNA (ssRNA), double-stranded RNA (dsRNA), etc. The ssRNA structure normally includes five-prime cap (5′ cap), five-prime untranslated region (5′ UTR), open reading frame (ORF) region, three-prime untranslated region (3′ UTR), and poly (A) tail structure. (B) RNA translation and antigen presentation. Through endocytosis, mRNAs enter the cytoplasm. Some mRNAs combine with ribosomes of the host cell and translate successfully. Antigen proteins can be degraded to antigenic peptides by proteasome in the cytoplasm and presented to cytotoxic T lymphocytes (CTLs) via major histocompatibility complex (MHC) I pathway. Or, they can be released out of the host cell and taken up by DCs. Then, they are degraded and presented to helper T cells and B cells via MHC-II pathway. B cells can also recognize released antigen proteins. (C) Self-adjuvant effect. Various of pattern recognition receptors (PRRs) can recognize mRNA in vitro transcription product. ssRNA can be recognized by endosomal innate immune receptors (e.g., Toll-like receptor 7 (TLR7), TLR8). dsRNA can be recognized by endosomal innate immune receptors (e.g., TLR3) and cytoplasmic innate immune receptors (e.g., protein kinase RNA-activated (PKR), retinoic acid-indu [] cible gene I protein (RIG-I), melanoma differentiation-associated protein 5 (MDA5), and 2′-5′-oligoadenylate synthase (OAS). Based on those, mRNA products can stimulate the secretion of pro-inflammatory cytokines and type I interferon (IFN), which leads to antigen-presenting cells (APCs) activation and inflammatory reaction. However, they can also activate antiviral enzymes that cause stalled mRNA translation and mRNA degradation.

Automatic matches of the figure's words to Homo sapiens gene names (unchecked): TLR3, RIGI, TLR8, TLR7, MYD88, MAVS, CD4, IRF7, EIF2A, RNASEL
